16-Epivellosimine (cpd08444) in ModelSEED biochemistry

formula C19H20N2O, charge 0, mass 292.0; SMILES C/C=C1/CN2[C@H]3C[C@H]1[C@H](C=O)[C@@H]2Cc1c3[nH]c2ccccc12; InChIKey MHASSCPGKAMILD-JNPAWNQGSA-N

KEGG C11633; MetaCyc 16-EPIVELLOSIMINE

Formed in:
- H2O + Polyneuridine aldehyde <=> CO2 + Methanol + 16-Epivellosimine (rxn04058, EC 3.1.1.78)
Consumed in:
- 16-Epivellosimine <=> Vellosimine (rxn04059)
- Acetyl-CoA + 16-Epivellosimine <=> CoA + Vinorine (rxn04106, EC 2.3.1.160)